Pathway figure: Using components of the Vitamin D pathway to prevent/treat colon cancer
Paper: Using components of the Vitamin D pathway to prevent/treat colon cancer. Renee E. Stubbins, et al. Nutr Rev. ;70(12):721-729. PMC3514827, F1
Text mining of the figure suggests these Homo sapiens genes: DKK1, VDR, APC, CTNNB1, ID2, ID1, TCF4

Caption: 1α25 (OH2) D3 maybe promoting a more differentiated phenotype in cancer cells by preventing the translocation of β-catenin or its ability to form complexes with TCF4, thus decreasing mRNA levels of genes involved in cell survival and proliferation. Additionally, 1α25 (OH2) D3 can interact with VDR and promote the mRNA expression of cell differentiation and arrest genes. Finally, 1α25 (OH2) D3 can alter Id expression in colon carcinoma cells, by increasing the expression of Id1 and decreasing the levels of Id2; therefore, promoting colon cancer cell differentiation and decreasing proliferation, respectively.
